LS-192629
Type: synthetic organic

Targets:
1. OT receptor [OXTR] (antagonist; pKi 7.6-7.8; human; PMID 12660315)
2. OT receptor [Oxtr] (antagonist; pKi 6.9; rat; PMID 12660315)
3. V1A receptor [AVPR1A] (antagonist; pKi 6.7; human; PMID 12660315)